Organism: Bacillus subtilis 168
Source: SubtiWiki

Genes in order:
1. ycgR (BSU_03250): unknown
2. ycgQ (BSU_03240): unknown

Sigma factor: sigM, sigV

Operon: ycgR->ycgQ operon
